Relations of Homo sapiens TCTN3 in Comparative Toxicogenomics Database, through Pathway Commons

TCTN3 is affected by Arsenic [PMID 18414638]; N(alpha)-methyl-L-tryptophan [PMID 31054353]; Resveratrol [PMID 23557933]; acrolein [PMID 32699268]; all-trans-retinoic acid [PMID 33167477]; alpha phellandrene [PMID 25075043]; alpha-pinene [PMID 32699268]; cobalt dichloride [PMID 19376846]; copper(II) sulfate [PMID 19549813]; cyclosporin A [PMID 25562108]; ozone [PMID 32699268]; sodium arsenite [PMID 25879800]; sunitinib [PMID 31533062]; valproic acid [PMID 23179753, 25979313, 29154799]; volatile organic compound [PMID 32699268].